Ortholog: dehydrogenase/reductase SDR family member 7C
KEGG ortholog K11167
Symbol: DHRS7C
EC: 1.1.1.105

[Reactions catalysed]
  Retinol + NAD+ <=> Retinal + NADH + H+ (R02124)

[Pathways]
  Retinol metabolism (map00830)
  Metabolic pathways (map01100)

[Functional classification]
  Enzymes > 1. Oxidoreductases > 1.1  Acting on the CH-OH group of donors > 1.1.1  With NAD+ or NADP+ as acceptor > 1.1.1.105  all-trans-retinol dehydrogenase (NAD+)

[Genes in model organisms]
  Homo sapiens (human): DHRS7C
  Mus musculus (house mouse): Dhrs7c
  Rattus norvegicus (rat): Dhrs7c
  Danio rerio (zebrafish): dhrs7cb, dhrs7ca

[Cross-references]
  GO: 0004745

[References]
  Lu B et al. DHRS7c, a novel cardiomyocyte-expressed gene that is down-regulated by adrenergic stimulation and in heart failure. Eur J Heart Fail 14:5-13 (2012) doi:10.1093/eurjhf/hfr152
  Treves S et al. SRP-35, a newly identified protein of the skeletal muscle sarcoplasmic reticulum, is a retinol dehydrogenase. Biochem J 441:731-41 (2012) doi:10.1042/BJ20111457
